6-O-trans-methoxy-mycolyl-trehalose-6-phosphate (cpd26588) in ModelSEED biochemistry

formula C98H189O17P, charge -2, mass 1670.0; SMILES CCCCCCCCCCCCCCCCCCCCCCCCCCC(C(=O)OC[C@H]1O[C@H](O[C@H]2O[C@H](COP(=O)([O-])[O-])[C@@H](O)[C@H](O)[C@H]2O)[C@H](O)[C@@H](O)[C@@H]1O)[C@H](O)CCCCCCCCCCCCCCCC1CC1C(C)CCCCCCCCCCCCCCCC(OC)C(C)CCCCCCCCCCCCCCCCCC; InChIKey XLNAXSPACRJUAD-BZZONOHYSA-L

Synonyms: 6-O-trans-methoxy-mycolyl-trehalose 6-phosphate

MetaCyc CPD1G-772

Formed in:
- Trehalose 6-phosphate + 6-O-trans-methoxy-mycolyl-beta-D-mannopyranosyl-1-phosphoheptaprenol <=> D-mannopyranosyl-1-phosphoheptaprenol + 6-O-trans-methoxy-mycolyl-trehalose-6-phosphate (rxn26701)
Consumed in:
- H2O + 6-O-trans-methoxy-mycolyl-trehalose-6-phosphate => Phosphate + trehalose-trans-methoxy-mono-mycolate (rxn26562, EC 3.1.3.12)